vinclozolin
Colinus virginianus, Comparative Toxicogenomics Database, MeSH C025643

Vinclozolin results in increased expression of protein:
- CYP1A, CYP1A1, CYP1A2, CYP2A1, CYP2C11, CYP4A1 (PMID 7986207)

Vinclozolin results in decreased expression of protein:
- CYP2B1, CYP2B2 (PMID 7986207)

Interactions in context:
- Ketoconazole inhibits the reaction [vinclozolin results in increased expression of and results in increased activity of CYP1A1 protein] (PMID 9972464)
- vinclozolin results in increased expression of and results in increased activity of CYP1A1 protein (PMID 9972464)
